FMO1 (Homo sapiens): relations recorded in Comparative Toxicogenomics Database
Pathway Commons computed the links between genes from records about chemicals. Many just mean that two genes share a chemical or a treatment in the cited papers.

FMO1 catalyses a step that precedes the step catalysed by MPO [PMID 20199096, 20369854].
FMO1 controls consumption of benzydamine [PMID 21435388]; clozapine [PMID 18809730]; fenthion [PMID 14976351]; methimazole [PMID 14976351]; methiocarb [PMID 27665777].
FMO1 controls production of 4-aminophenol [PMID 20369854]; 4-fluoroaniline [PMID 20369854]; 4-methylaminophenol [PMID 20369854]; Clozapine N-oxide [PMID 18809730].
FMO1 has its expression controlled by INS [PMID 28628672]; NOG [PMID 27188386].
FMO1 is affected by 3-isobutyl-1-methyl-7H-xanthine [PMID 28628672]; Aroclor 1254 [PMID 17851650]; CGP 52608 [PMID 28238834]; D-penicillamine [PMID 22843330]; L-ascorbic acid [PMID 17639512]; O-methyleugenol [PMID 32234424]; atazanavir sulfate [PMID 32152650]; benzo[a]pyrene [PMID 17879257, 19770486, 21569818, 27901495, 32234424]; benzydamine [PMID 18809730]; beta-naphthoflavone [PMID 22258563]; bisphenol A [PMID 27685785, 32145629]; bisphenol F [PMID 28628672]; bromoacetate [PMID 19753638]; chenodeoxycholic acid [PMID 32152650, 33819548]; cyclosporin A [PMID 19770486, 27989131, 32152650]; cytarabine [PMID 21198554]; deoxycholic acid [PMID 32152650, 33819548]; dexamethasone [PMID 28628672]; dihydroxyacetone [PMID 32506039]; dorsomorphin [PMID 27188386]; glycochenodeoxycholic acid [PMID 32152650, 33819548]; glycocholic acid [PMID 32152650, 33819548]; glycodeoxycholic acid [PMID 32152650, 33819548]; hydrogen peroxide [PMID 12419474]; indometacin [PMID 28628672].
FMO1 is affected by insecticide [PMID 20056567]; lipopolysaccharide [PMID 22777745]; maleic acid [PMID 28392987]; methylmercury chloride [PMID 23179753]; nefazodone [PMID 32152650]; nickel atom [PMID 24768652, 25583101]; paracetamol [PMID 33819548]; perfluorooctanoic acid [PMID 19162173, 36326898]; quercetin [PMID 17639512]; tartrazine [PMID 33819548]; tert-butyl hydroperoxide [PMID 12419474]; trichostatin A [PMID 24935251, 26272509, 27188386]; triclosan [PMID 30510588, 33819548]; troglitazone [PMID 19631733, 21515302]; usnic acid [PMID 22777745]; valproic acid [PMID 23179753, 24383497, 26272509, 27188386, 29154799, 29427782]; zinc pyrithione [PMID 21424779].
FMO1 is in a complex with RORA.